One subsystem of Genome-scale metabolic model of Staphylococcus epidermidis ATCC 12228 (BioModels MODEL2012220002), a genome-scale metabolic model of Staphylococcus epidermidis ATCC 12228: 19 reactions and 18 genes.

1. 3-deoxy-D-arabino-heptulosonate 7-phosphate synthetase, EC 2.5.1.54
   D-Erythrose 4-phosphate + H2O + Phosphoenolpyruvate => 2-Dehydro-3-deoxy-D-arabino-heptonate 7-phosphate + Phosphate  (cytosol)
   Genes: NP_764965.1

2. 3-dehydroquinate synthase, EC 4.2.3.4
   2-Dehydro-3-deoxy-D-arabino-heptonate 7-phosphate => 3-Dehydroquinate + Phosphate  (cytosol)
   Genes: NP_764709.1

3. 3-dehydroquinate dehydratase, irreversible, EC 4.2.1.10
   3-Dehydroquinate => 3-Dehydroshikimate + H2O  (cytosol)
   Genes: NP_764147.1

4. Shikimate kinase, EC 2.7.1.71
   ATP + Shikimate => ADP + H+ + Shikimate 5-phosphate  (cytosol)
   Genes: NP_764779.1

5. 3-phosphoshikimate 1-carboxyvinyltransferase, EC 2.5.1.19
   Phosphoenolpyruvate + Shikimate 5-phosphate <=> 5-O-(1-Carboxyvinyl)-3-phosphoshikimate + Phosphate  (cytosol)
   Genes: NP_764708.1

6. Chorismate synthase, EC 4.2.3.5
   5-O-(1-Carboxyvinyl)-3-phosphoshikimate => Chorismate + Phosphate  (cytosol)
   Genes: NP_764710.1

7. Anthranilate synthase, EC 4.1.3.27
   Chorismate + L-Glutamine => Anthranilate + L-Glutamate + H+ + Pyruvate  (cytosol)
   Genes: (NP_764043.1 and NP_764603.1) or (NP_764603.1 and NP_764604.1)

8. Anthranilate phosphoribosyltransferase, EC 2.4.2.18
   Anthranilate + 5-Phospho-alpha-D-ribose 1-diphosphate => Diphosphate + N-(5-Phospho-D-ribosyl)anthranilate  (cytosol)
   Genes: NP_764605.1

9. Phosphoribosylanthranilate isomerase (irreversible), EC 5.3.1.24
   N-(5-Phospho-D-ribosyl)anthranilate => 1-(2-Carboxyphenylamino)-1-deoxy-D-ribulose 5-phosphate  (cytosol)
   Genes: NP_764607.1

10. Indole-3-glycerol-phosphate synthase, EC 4.1.1.48
   1-(2-Carboxyphenylamino)-1-deoxy-D-ribulose 5-phosphate + H+ => C'-(3-Indolyl)-glycerol 3-phosphate + CO2 + H2O  (cytosol)
   Genes: NP_764606.1

11. Tryptophan synthase (indoleglycerol phosphate), EC 4.2.1.20
   C'-(3-Indolyl)-glycerol 3-phosphate + L-Serine => Glyceraldehyde 3-phosphate + H2O + L-Tryptophan  (cytosol)
   Genes: NP_764608.1 and NP_764609.1

12. Tryptophan synthase (indoleglycerol phosphate), EC 4.1.2.8, 4.2.1.20
   C'-(3-Indolyl)-glycerol 3-phosphate => Glyceraldehyde 3-phosphate + Indole  (cytosol)
   Genes: NP_764609.1

13. Tryptophan synthase (indole), EC 4.2.1.122, 4.2.1.20
   Indole + L-Serine => H2O + L-Tryptophan  (cytosol)
   Genes: NP_764609.1

14. Histidinol-phosphate transaminase, EC 2.6.1.9
   L-Glutamate + 3-(Imidazol-4-yl)-2-oxopropyl phosphate => 2-Oxoglutarate + L-Histidinol phosphate  (cytosol)
   Genes: NP_764059.1

15. Phenylalanine transaminase, EC 2.6.1.1, 2.6.1.5, 2.6.1.57, 2.6.1.9, 2.6.1.42, 2.6.1.58
   2-Oxoglutarate + L-Phenylalanine <=> L-Glutamate + Phenylpyruvate  (cytosol)
   Genes: NP_764059.1

16. Tyrosine transaminase, EC 2.6.1.1, 2.6.1.5, 2.6.1.57, 2.6.1.9
   2-Oxoglutarate + L-Tyrosine <=> 3-(4-Hydroxyphenyl)pyruvate + L-Glutamate  (cytosol)
   Genes: NP_764059.1

17. Chorismate mutase, EC 5.4.99.5
   Chorismate => Prephenate  (cytosol)
   Genes: NP_764881.1 or NP_764965.1

18. Prephenate dehydrogenase, EC 1.3.1.12
   NAD+ + Prephenate => 3-(4-Hydroxyphenyl)pyruvate + CO2 + NADH  (cytosol)
   Genes: NP_764602.1

19. Prephenate dehydratase, EC 4.2.1.51, 4.2.1.91
   H+ + Prephenate => CO2 + H2O + Phenylpyruvate  (cytosol)
   Genes: NP_765154.1

Subsystem: sep00400